# T-box(Asn) regulon

Organism: Bacillus licheniformis DSM 13
Source: RegPrecise 3
Regulator type: RNA regulatory element
Size: 2 genes in 1 operons
Method: comparative genomics reconstruction; positions are relative to the first gene's start codon

Regulated operons:
- hisS-aspS. Element: AGCTGAACTGAAGAT... at -321 (score 102). Genes: hisS (BLi02882): Histidyl-tRNA synthetase (EC 6.1.1.21); aspS (BLi02881): Aspartyl-tRNA synthetase (EC 6.1.1.12).

Biological process: Amino acid metabolism
Effector: Asn-tRNA
Regulator family: RF00230
Regulog: T-box(Asn) - Bacillales
